Candidate Homo sapiens genes, from OCR of the figure and alias matching: TNF, TG, PCNA, BCL2

Caption: Proposed mechanism of action of Cenchrus purpureus shoots in diabetic rats on improving insulin binding and increase glucose metabolism. C. purpureus, increase the PI3K/Akt, Bcl2, and PCNA expression in the insulin signaling pathways. This leads to increase in the insulin sensitivity and reduce the blood glucose.
Paper: Antidiabetic Activity of Elephant Grass (Cenchrus Purpureus (Schumach.) Morrone) via Activation of PI3K/AkT Signaling Pathway, Oxidative Stress Inhibition, and Apoptosis in Wistar Rats. Oluwafemi Adeleke Ojo, et al. Front Pharmacol. 2022;13:845196. PMC8924541, F4
Pathway figure: Antidiabetic Activity of Elephant Grass (Cenchrus Purpureus (Schumach.) Morrone) via Activation of PI3K/AkT Signaling Pathway, Oxidative Stress Inhibition, and Apoptosis in Wistar Rats
